Pathway figure: SOS response gene network in P
Paper: The transcriptional response of Pasteurella multocida to three classes of antibiotics. Bindu Nanduri, et al. BMC Genomics. 2009;10(Suppl 2):S4-S4. PMC2966327, Figure 5
Candidate Homo sapiens genes, from OCR of the figure and alias matching: TRA, UXS1, STATH, PRNP, PTCHD3, JTB, GAK, HSPD1, RPSA, RAD51, AGA

Caption: SOS response gene network in P. multocida in response to enrofloxacin. P. multocida sub-MIC ENR response was marked by significant changes in SOS response genes. Red nodes are genes with increased expression and green nodes are genes with decreased expression. Pink nodes represent no significant changes in gene expression while gray nodes are orthologs from gram-negative species in the molecular interaction database in Pathway Studio.
